Relations of Homo sapiens FBXL18 in Comparative Toxicogenomics Database, through Pathway Commons

FBXL18 is affected by 2,2',4,4'-Tetrabromodiphenyl ether [PMID 31675489]; 2,4,6-tribromophenol [PMID 31675489]; 2,4-dibromophenyl 2,4,6-tribromophenyl ether [PMID 31675489]; 3,3',5,5'-tetrabromobisphenol A [PMID 31675489]; Arsenic [PMID 25304211]; Resveratrol [PMID 23557933]; afimoxifene [PMID 21233418]; aristolochic acid A [PMID 33212167]; benzo[a]pyrene [PMID 27901495, 30157460]; bisphenol A [PMID 31601247]; cisplatin [PMID 27594783]; copper(II) sulfate [PMID 19549813]; cyclosporin A [PMID 20106945]; decabromodiphenyl ether [PMID 31675489]; dicrotophos [PMID 28302478]; estrogen [PMID 21233418]; fulvestrant [PMID 31601247]; methyl methanesulfonate [PMID 23649840]; ozone [PMID 35430440]; sodium arsenite [PMID 34032870]; titanium dioxide [PMID 34973136]; trichostatin A [PMID 28542535]; urethane [PMID 28818685]; valproic acid [PMID 23179753, 24935251, 29154799].